Organism: Homo sapiens
Modification: phosphorylation

Substrates and sites (the sources may list a subunit or partner of the modifying enzyme):
- BCKDHA: Ser337 [KEA, PhosphoSite, SIGNOR; PMID 12812918, 3947057]; Ser343 [KEA; PMID 16396499, 3947057]; Ser347 [KEA, PhosphoSite; PMID 7649998]
- BCKDHB: Ser318 [PhosphoSite]
- [this protein]: Ser52 [KEA; PMID 7649998]

Enzyme: BCKDK
Protein name: Branched-chain alpha-ketoacid dehydrogenase kinase